Nudt14 (MGI:MGI:1913424)
Organism: Mus musculus
Type: Gene Ontology causal activity model

Annotated activities:
- Nudt14 has ADP-ribose diphosphatase activity [direct assay: PMID 19896456]
- Nudt14 has UDP-sugar diphosphatase activity [direct assay: PMID 19896456]